Relations of Homo sapiens SPTLC2 in PathBank, through Pathway Commons
The pairs below are inferred automatically from reactions and complexes. Any citations are for those, not for the pair itself.

SPTLC2 catalyses a step that follows the step catalysed by PSPH [PMID 9188776, 9363775, 9573387, 10722674, 12213811, 17023427 and 10 more]; SDS; SHMT1 [PMID 8505317, 8611185, 9038835, 9363775].